superpathway of glyoxylate bypass and TCA

Source: MetaCyc pathway diagram

Processes:
1. D-threo-isocitrate <=> glyoxylate + succinate
   catalysed by: Icl (needs or is activated by Mg2+, Mn2+) (inhibited by 3-nitropropanoate, oxalate, itaconic anhydride, 3-bromopyruvate, (S)-malate, itaconate); AceA (needs or is activated by Mg2+) (inhibited by itaconate, chloride, 2-hydroxymalonate, Hg2+, iodoacetate, oxalate, succinate, 5,5'-dithio-bis-2-nitrobenzoate, 3-nitropropanoate, Ca2+, cis-aconitate, methylmalonate, 3-phospho-D-glycerate, allicin, 2-oxoglutarate, malonate, glycolate, phosphoenolpyruvate); Icl
2. succinate + an electron-transfer quinone => an electron-transfer quinol + fumarate
   catalysed by: succinate dehydrogenase complex (complex II subunit 4, complex II subunit 3, complex II subunit 8, complex II subunit 1, complex II subunit 7, complex II subunit 2, complex II subunit 5, complex II subunit 6) (needs or is activated by ATP [mitochondrial membrane part], UQH2 [mitochondrial membrane part]) (inhibited by oxaloacetate [mitochondrial membrane part], thenoyl trifluoro acetone [mitochondrial membrane part]); SdhA [membrane]; SDH (succinate dehydrogenase cytochrome b, succinate dehydrogenase flavoprotein, succinate dehydrogenase membrane anchor subunit, succinate dehydrogenase iron-sulfur protein subunit)
3. H2O + fumarate <=> (S)-malate
   catalysed by: fumarase (inhibited by NAD+ [mitochondrial matrix], ATP [mitochondrial matrix], meso-tartrate [mitochondrial matrix]); fumarate hydratase; fumarase; FumA (needs or is activated by a [4Fe-4S] iron-sulfur cluster) (inhibited by Hg2+, Zn2+, superoxide, 2-hydroxy-3-nitropropionate, Ag+, Cd2+); FumC; FumC (inhibited by tungstate, citrate); FumB (inhibited by superoxide); FumE; FumD
4. acetyl-CoA + H2O + glyoxylate => coenzyme A + H+ + (S)-malate
   catalysed by: YNL117W; GlcB [plasma membrane]; YIR031C; malate synthase; GlcB [plasma membrane] (needs or is activated by Mg2+ [plasma membrane], Mn2+ [plasma membrane]) (inhibited by 3-bromopyruvate [plasma membrane], oxalate [plasma membrane], (S)-malate [plasma membrane], phosphoenolpyruvate [plasma membrane]); malate/β-methylmalate synthase; AceB (needs or is activated by Mg2+) (inhibited by pyruvate, oxalate); MLS; GlcB (needs or is activated by Mg2+) (inhibited by oxalate, glycolate, pyruvate)
5. (S)-malate + NAD+ <=> NADH + H+ + oxaloacetate
   catalysed by: malate dehydrogenase (NAD) [chloroplast]; cytosolic malate dehydrogenase; malate dehydrogenase (NAD); Mdh; mitochondrial malate dehydrogenase [mitochondrial matrix]; malate dehydrogenase; malate dehydrogenase [mitochondrion]
6. (S)-malate + an electron-transfer quinone [plasma membrane] => an electron-transfer quinol [plasma membrane] + oxaloacetate
   catalysed by: Mqo (needs or is activated by asolectin, FAD, 1-(3-sn-phosphatidyl)-sn-glycerol 3-phosphate, an L-1-phosphatidyl-sn-glycerol, a cardiolipin) (inhibited by NAD+, ATP, AMP, ADP)
7. acetyl-CoA + H2O + oxaloacetate => coenzyme A + citrate + H+
   catalysed by: CitZ; GltA (needs or is activated by K+, acetyl-CoA) (inhibited by ATP, NAD+, 2-oxoglutarate, NADH, propanoyl-CoA, oxaloacetate, carboxymethyl-CoA); YPR001W; citrate synthase; GltA; AarA; PrpC; citrate synthase (mitochondrial) [mitochondrion]
8. citrate <=> H2O + cis-aconitate
   catalysed by: mitochondrial aconitate hydratase [mitochondrial matrix]; AcnB; YLR304C; IRP1; AcnA; Acn; aconitase
9. H2O + cis-aconitate <=> D-threo-isocitrate
   catalysed by: mitochondrial aconitate hydratase [mitochondrial matrix]; aconitase; AcnA; IRP1; Acn; YLR304C; AcnB
10. NADP+ + D-threo-isocitrate <=> 2-oxoglutarate + NADPH + CO2
   catalysed by: NADP-dependent isocitrate dehydrogenase (inhibited by 2-oxoglutarate); Idh (needs or is activated by NADPH) (inhibited by oxaloacetate); Icd; NADP+-dependent isocitrate dehydrogenase; IDP; Rv3339c; mitochondrial NADP(+)-dependent isocitrate dehydrogenase; Icd (needs or is activated by Mn2+) (inhibited by phenylglyoxal, oxaloacetate, glyoxylate, phosphoenolpyruvate, 3-oxalomalate)
11. NAD+ + 2-oxoglutarate + coenzyme A => CO2 + succinyl-CoA + NADH
   catalysed by: PdhD; 2-ketoglutarate dehydrogenase complex (2-oxoglutarate dehydrogenase complex, dihydrolipoamide succinyltransferase component, dihydrolipoyl dehydrogenase monomer, 2-oxoglutarate dehydrogenase E1 component); OGDH (SucA, Lpd, SucB)
12. phosphate + ADP + succinyl-CoA <=> succinate + ATP + coenzyme A
   catalysed by: succinyl-CoA synthetase; (ADP-forming) succinyl-CoA ligase (succinyl-CoA ligase alpha subunit, (ADP-forming) succinyl-CoA ligase beta subunit); succinyl-CoA synthetase (SucC, SucD); succinyl-CoA synthetase (succinyl-CoA synthetase β subunit, succinyl-CoA synthetase α-2 subunit); Succinyl-CoA ligase [ADP-forming] (SucC, SucD); succinyl-CoA synthetase (succinyl-CoA synthetase α subunit, succinyl-CoA synthetase β subunit); succinate-CoA ligase; succinyl-CoA synthetase (SucD, SucC) (needs or is activated by Mg2+, ADP); succinyl-CoA synthetase [mitochondrion]

Identifier: TCA-GLYOX-BYPASS
